Selenocysteinyl-tRNA(Sec) biosynthesis in Methylococcus capsulatus (strain ATCC 33009 / NCIMB 11132 / Bath)

Class: Aminoacyl-tRNA biosynthesis

Sub-pathway: L-seryl-tRNA(Sec) from L-serine and tRNA(Sec)
Step 1 of 1: Serine--tRNA ligase, gene serS (MCA1971), UniProt Q606P5, EC 6.1.1.11
  tRNA(Ser) + L-serine + ATP = L-seryl-tRNA(Ser) + AMP + diphosphate + H(+) [RHEA:12292]
  tRNA(Sec) + L-serine + ATP = L-seryl-tRNA(Sec) + AMP + diphosphate + H(+) [RHEA:42580]
  Location: Cytoplasm
  Evidence for the pathway: by sequence model
